Data on one enzyme class from the literature (BRENDA) (part 2 of 7)
Reaction: Selective hydrolysis of -Xaa-Xaa-/-Yaa- bonds in which each of the Xaa can be either Arg or Lys and Yaa can be either Ser or Ala

Johnston, P.A.; Phillips, J.; Shun, T.Y.; Shinde, S.; Lazo, J.S.; Huryn, D.M.; Myers, M.C.; Ratnikov, B.I.; Smith, J.W.; Su, Y.; Dahl, R.; Cosford, N.D.; Shiryaev, S.A.; Strongin, A.Y. HTS identifies novel and specific uncompetitive inhibitors of the two-component NS2B-NS3 proteinase of West Nile virus (2007), Assay Drug Dev. Technol., 5, 737-750.
Organisms: West Nile virus
Substrates and products: pyroglutamic acid-Arg-Thr-Lys-Arg-7-amido-4-methylcoumarin + H2O -> ?
Cofactors: NS2B protein
Inhibitors (-): (5-amino-1-phenylsulfonylpyrazol-3-yl) 2-bromobenzoate (100.8% inhibition at 0.05 mM); (5-amino-1-phenylsulfonylpyrazol-3-yl)thiophene-2-carboxylate (101.4% inhibition at 0.05 mM); 2-[[(4-methoxyphenyl)amino]methylidene]cyclohexane-1,3-dione (56% inhibition at 0.05 mM); 6-methoxy-3-methyl-1H-benzo[de]cinnoline (98.2% inhibition at 0.05 mM); Aprotinin (non-specific inhibitor of NS2B-NS3pro, full inhibition at 0.001 mM); N-(9-ethylcarbazol-3-yl)-2-[(4-ethyl-5-furan-2-yl-1,2,4-triazol-3-yl)sulfanyl]acetamide (68.8% inhibition at 0.05 mM); [2-(2-cyanoethyl)-5-methylpyrazol-3-yl] benzoate (105.9% inhibition at 0.05 mM); [4-(2,3-dimethylphenyl)piperazin-1-yl]-(2-ethylsulfonyl-3,4-dihydro-1H-isoquinolin-3-yl)methanone (51.6% inhibition at 0.05 mM); [5-amino-1-(4-fluorophenyl)sulfonylpyrazol-3-yl] furan-2-carboxylate (107.7% inhibition at 0.05 mM); [5-amino-1-(4-fluorophenyl)sulfonylpyrazol-3-yl] thiophene-2-carboxylate (99.1% inhibition at 0.05 mM); [5-amino-1-(4-methoxyphenyl)sulfonylpyrazol-3-yl] 2-bromobenzoate (112.5% inhibition at 0.05 mM); [5-amino-1-(4-methoxyphenyl)sulfonylpyrazol-3-yl] benzoate (115.6% inhibition at 0.05 mM); [5-amino-1-(4-methoxyphenyl)sulfonylpyrazol-3-yl] furan-2-carboxylate (99.3% inhibition at 0.05 mM); [5-amino-1-(4-methoxyphenyl)sulfonylpyrazol-3-yl] thiophene-2-carboxylate (116.3% inhibition at 0.05 mM); [5-amino-1-(4-methylphenyl)sulfonylpyrazol-3-yl] furan-2-carboxylate (96.6% inhibition at 0.05 mM); [5-amino-1-(4-methylphenyl)sulfonylpyrazol-3-yl] thiophene-2-carboxylate (86.8% inhibition at 0.05 mM)
IC50: 0.0001024 mM for Aprotinin; 0.000105 mM for [5-amino-1-(4-methoxyphenyl)sulfonylpyrazol-3-yl] benzoate; 0.00011 mM for [5-amino-1-(4-methoxyphenyl)sulfonylpyrazol-3-yl] thiophene-2-carboxylate; 0.000297 mM for [5-amino-1-(4-methoxyphenyl)sulfonylpyrazol-3-yl] 2-bromobenzoate; 0.000553 mM for [5-amino-1-(4-methoxyphenyl)sulfonylpyrazol-3-yl] furan-2-carboxylate; 0.001161 mM for [5-amino-1-(4-fluorophenyl)sulfonylpyrazol-3-yl] thiophene-2-carboxylate; 0.001263 mM for (5-amino-1-phenylsulfonylpyrazol-3-yl) 2-bromobenzoate; 0.001353 mM for [2-(2-cyanoethyl)-5-methylpyrazol-3-yl] benzoate; 0.001651 mM for [5-amino-1-(4-fluorophenyl)sulfonylpyrazol-3-yl]furan-2-carboxylate; 0.002376 mM for (5-amino-1-phenylsulfonylpyrazol-3-yl)thiophene-2-carboxylate; 0.002405 mM for [5-amino-1-(4-methylphenyl)sulfonylpyrazol-3-yl] thiophene-2-carboxylate; 0.01007 mM for 6-methoxy-3-methyl-1H-benzo[de]cinnoline; 0.01439 mM for [5-amino-1-(4-methylphenyl)sulfonylpyrazol-3-yl] furan-2-carboxylate; 0.03409 mM for 2-[[(4-methoxyphenyl)amino]methylidene]cyclohexane-1,3-dione; 0.03857 mM for [4-(2,3-dimethylphenyl)piperazin-1-yl]-(2-ethylsulfonyl-3,4-dihydro-1H-isoquinolin-3-yl)methanone; 0.04771 mM for N-(9-ethylcarbazol-3-yl)-2-[(4-ethyl-5-furan-2-yl-1,2,4-triazol-3-yl)sulfanyl]acetamide
KM: 0.0586 mM for pyroglutamic acid-Arg-Thr-Lys-Arg-7-amido-4-methylcoumarin
Variants: K48A (autolysis-resistant)
Cloning: mutant K48A cloned into pET101/D-TOPO vector and expressed in Escherichia coli BL21(DE3) Codon Plus cells
Purification: to homogeneity

Shiryaev, S.A.; Kozlov, I.A.; Ratnikov, B.I.; Smith, J.W.; Lebl, M.; Strongin, A.Y. Cleavage preference distinguishes the two-component NS2B-NS3 serine proteinases of Dengue and West Nile viruses (2007), Biochem. J., 401, 743-752.
Organisms: Dengue virus type 2, Dengue virus type 2 16681, West Nile virus, West Nile virus NY99
Substrates and products: strict substrate specificity, the (K/R)(K/R)R-GG amino acid motif is optimal. Efficiently cleaves peptides derived from the West Nile virus and Dengue virus capsid protein C, from the NS2A/NS2B junction region and NS4B/NS5 junction region and from NS2B/NS3 [West Nile virus, West Nile virus NY99]; pyroglutamic acid-Arg-Thr-Lys-Arg-7-amido-4-methylcoumarin + H2O -> ? [West Nile virus, Dengue virus type 2, Dengue virus type 2 16681, West Nile virus NY99]; t-butoxycarbonyl-Arg-Val-Arg-Arg-7-amido-4-methylcoumarin + H2O -> ? [West Nile virus, West Nile virus NY99]
KM: 0.036 mM for t-butoxycarbonyl-Arg-Val-Arg-Arg-7-amido-4-methylcoumarin (mutant K48A) [West Nile virus]; 0.04 mM for t-butoxycarbonyl-Arg-Val-Arg-Arg-7-amido-4-methylcoumarin (wild-type) [West Nile virus]; 0.059 mM for pyroglutamic acid-Arg-Thr-Lys-Arg-7-amido-4-methylcoumarin (mutant K48A) [West Nile virus]; 0.071 mM for pyroglutamic acid-Arg-Thr-Lys-Arg-7-amido-4-methylcoumarin (wild-type) [West Nile virus]
kcat: 0.18 s-1 for t-butoxycarbonyl-Arg-Val-Arg-Arg-7-amido-4-methylcoumarin (mutant K48A) [West Nile virus]; 0.22 s-1 for t-butoxycarbonyl-Arg-Val-Arg-Arg-7-amido-4-methylcoumarin (wild-type) [West Nile virus]; 5.3 s-1 for pyroglutamic acid-Arg-Thr-Lys-Arg-7-amido-4-methylcoumarin (mutant K48A) [West Nile virus]; 6.3 s-1 for pyroglutamic acid-Arg-Thr-Lys-Arg-7-amido-4-methylcoumarin (wild-type) [West Nile virus]
Variants: H51A (devoid of any proteolytic activity and incapable of autolytically cleaving either the NS2B sequence or the NS3pro-hel boundary. Resistant to the proteolysis in trans by the external, highly active NS2B-NS3pro construct) [West Nile virus]; K48A (mutation of the C-terminal amino acid residue of the NS2B sequence, inactivates the autolytic cleavage site. Does not have any significant effect on the catalytic activity. Readily cleaved in cis by the integral NS2B-NS3pro activity) [West Nile virus]
Cloning: into the pET101 and expressed in Escherichia coli BL21(DE3) Codon Plus cells [West Nile virus]
Purification: recombinant DV NS2B-NS3pro, C-terminally tagged with a hexahistidine tag, purified by Co2+ affinity chromatography [Dengue virus type 2]; wild-type and mutant NS2B-NS3pro and NS2B-NS3prohel constructs, C-terminally tagged with a hexahistidine tag, purified by Co2+ affinity chromatography [West Nile virus]
Application: drug development (unique cleavage preferences of the Dengue virus protease promise novelty for the design of potent inhibitors that may be selective for the flaviviral proteases over proteases of the host cell and thus provide a solid base for follow-on structural and functional studies) [Dengue virus type 2]; drug development (unique cleavage preferences of the West Nile virus protease promise novelty for the design of potent inhibitors that may be selective for the flaviviral proteases over proteases of the host cell and thus provide a solid base for follow-on structural and functional studies) [West Nile virus]

Othman, R.; Wahab, H.A.; Yusof, R.; Rahman, N.A. Analysis of secondary structure predictions of dengue virus type 2 NS2B/NS3 against crystal structure to evaluate the predictive power of the in silico methods (2007), In Silico Biol., 7, 215-224.
Organisms: Dengue virus type 2
Application: analysis (two sets of prediction approaches. Secondary structure prediction performed using available structure prediction servers. A second approach makes use of the information on the secondary structures extracted from structure prediction servers, threading techniques and DSSP database of some of the templates used in the threading techniques. Consensus on the one-dimensional secondary structure of Dengue virus type 2 protease obtained from each approach and evaluated against data from the recently crystallised Dengue virus type 2 NS2B/NS3 obtained from the Protein Data Bank. The second approach shows higher accuracy compared to the use of prediction servers only and thus is applicable to the initial stage of structural studies of proteins with low amino acid sequence homology against other available proteins in the Protein Data Bank)

Bera, A.K.; Kuhn, R.J.; Smith, J.L. Functional characterization of cis and trans activity of the Flavivirus NS2B-NS3 protease (2007), J. Biol. Chem., 282, 12883-12892.
Organisms: Dengue virus type 2, Dengue virus type 4, Japanese encephalitis virus, West Nile virus, West Nile virus NY99, Yellow fever virus
Substrates and products: CFP-LQYTKRGGVLWD-YFP + H2O -> CFP-LQYTKR + GGVLWD-YFP (the artificial substrate contains the natural sequence of the NS2B/NS3 junction and is cleaved efficiently) [West Nile virus, West Nile virus NY99]; CFP-SAAQRRGRIGRN-YFP + H2O -> CFP-SAAQRR + GRIGRN-YFP (cleavage is barely detectable) [West Nile virus, West Nile virus NY99]; LQYTKRGGVLWD + H2O -> LQYTKR + GGVLWD (the artificial substrate contains the natural sequence of the NS2B/NS3 junction and is cleaved efficiently) [West Nile virus, West Nile virus NY99]; the recombinant NS2B-NS3 protease is subject to autolytic cleavage [Yellow fever virus, Japanese encephalitis virus, Dengue virus type 2, Dengue virus type 4]; the recombinant NS2B-NS3 protease is subject to autolytic cleavage. It catalyzes two autolytic cleavages. The NS2B/NS3 junction is cleaved before protein purification. A second site at Arg4592Gly460 within the C-terminal helicase region of NS3 is cleaved more slowly. Intramolecular cleavage of both the N-terminal site and the internal helicase site of recombinant NS2B-NS3. The artificial substrates CFP-LQYTHMGGVLWD-YFP and CFP-GGGGHMGGVLWD-YFP are not cleaved [West Nile virus, West Nile virus NY99]
Cofactors: NS2B protein [Yellow fever virus, West Nile virus, Japanese encephalitis virus, Dengue virus type 2, Dengue virus type 4]
Activators (+): formation of an active protease does not require neither cleavage of NS2B from NS3 nor a free NS3 N-terminus [West Nile virus]
Inhibitors (-): product inhibition of the protease by the cleaved C-terminus of NS2B. The reaction product Lys-Arg-COO- remains in the P2-P1 site after cleavage and effectively blocks the active site for both cis and trans substrates [West Nile virus]
Variants: G460L (no autolytic cleavage, but is an efficient enzyme against the artificial substrate CFP-LQYTKRGGVLWD-YFP) [West Nile virus]; S135A (no autolytic cleavage, is enzymatically inactive) [West Nile virus]
Storage: -20°C, 15% glycerol [West Nile virus]
Cloning: plasmid pDV2-NS2B40-G4SG4-ASR-NS3FL expressed in Escherichia coli strain Rosetta2 [Dengue virus type 2, Dengue virus type 4]; plasmid pJEVNS2B40-G4SG4-ASR-NS3FL expressed in Escherichia coli strain Rosetta2 [Japanese encephalitis virus]; plasmid pWNV-NS2B79-NS3FL expressed in Escherichia coli strain Rosetta2 [West Nile virus]; plasmid pYFV-NS2B40-G4SG4-HM-NS3FL expressed in Escherichia coli strain Rosetta2 [Yellow fever virus]
Purification: by anion-exchange chromatography [Yellow fever virus, West Nile virus, Dengue virus type 2, Dengue virus type 4]

Pastorino, B.A.; Peyrefitte, C.N.; Grandadam, M.; Thill, M.C.; Tolou, H.J.; Bessaud, M. Mutagenesis analysis of the NS2B determinants of the Alkhurma virus NS2B-NS3 protease activation (2006), J. Gen. Virol., 87, 3279-3283.
Organisms: Alkhumra hemorrhagic fever virus
Substrates and products: N-alpha-benzoyl-L-arginine-p-nitroanilide + H2O -> N-alpha-benzoyl-L-arginine + p-nitroaniline (no substrate-dependent precipitation for either Alkhurma virus mutants or chimeric proteins)
Cofactors: chimeric proteases with the NS2B cofactor from Langat virus and Dengue virus type 3 replacing the Alkhurma virus sequence activate NS3pro; NS2B protein (tight complementarity of the protein sequences is necessary for NS2B-dependent activation of NS3. NS2B residues V88 and Q77 are critical for Alkhurma virus NS3 activation. Poor conservation of the NS2B cofactor sequence within members of the genus Flavivirus)
KM: 0.3 mM for N-alpha-benzoyl-L-arginine-p-nitroanilide (mutant G68A); 0.3 mM for N-alpha-benzoyl-L-arginine-p-nitroanilide (mutant G81A); 0.4 mM for N-alpha-benzoyl-L-arginine-p-nitroanilide (mutant V88D); 0.4 mM for N-alpha-benzoyl-L-arginine-p-nitroanilide (mutant W60A); 0.6 mM for N-alpha-benzoyl-L-arginine-p-nitroanilide (deltaNS2B-NS3pro); 1.7 mM for N-alpha-benzoyl-L-arginine-p-nitroanilide (mutant L73A); 2.2 mM for N-alpha-benzoyl-L-arginine-p-nitroanilide (mutant V88K); 2.6 mM for N-alpha-benzoyl-L-arginine-p-nitroanilide (chimeric proteases with the NS2B cofactor from Langat virus replacing the Alkhurma virus sequence); 15.9 mM for N-alpha-benzoyl-L-arginine-p-nitroanilide (mutant Q77A)
kcat: 0.0004 s-1 for N-alpha-benzoyl-L-arginine-p-nitroanilide (mutant V88D); 0.0006 s-1 for N-alpha-benzoyl-L-arginine-p-nitroanilide (mutant V88K); 0.0018 s-1 for N-alpha-benzoyl-L-arginine-p-nitroanilide (mutant G81A); 0.0018 s-1 for N-alpha-benzoyl-L-arginine-p-nitroanilide (mutant W60A); 0.0051 s-1 for N-alpha-benzoyl-L-arginine-p-nitroanilide (chimeric proteases with the NS2B cofactor from Langat virus replacing the Alkhurma virus sequence); 0.0058 s-1 for N-alpha-benzoyl-L-arginine-p-nitroanilide (mutant G68A); 0.008 s-1 for N-alpha-benzoyl-L-arginine-p-nitroanilide (mutant Q77A); 0.0089 s-1 for N-alpha-benzoyl-L-arginine-p-nitroanilide (mutant L73A); 0.015 s-1 for N-alpha-benzoyl-L-arginine-p-nitroanilide (deltaNS2B-NS3pro)
Variants: deltaV88 (deletion mutant); G68A (substitution in the NS2B sequence, decreased activity compared with that of the wild-type enzyme); G81A (substitution in the NS2B sequence, decreased activity compared with that of the wild-type enzyme); L73A (substitution in the NS2B sequence, decreased activity compared with that of the wild-type enzyme); Q77A (substitution in the NS2B sequence, mutation has greater effects on substrate binding than on the reaction rate); S138A (inactive); V88D (reduced activity compared with that of the wild-type); V88K (reduced activity compared with that of the wild-type); W60A (substitution in the NS2B sequence, decreased activity compared with that of the wild-type enzyme)
Cloning: cloning of the NS3 protease domain (NS3 S1-E171), the active deltaNS2BNS3pro complex (NS3pro domain fused with NS2B M48-A94 and L126-R131 regions), the deltaNS2B-NS3pro HDA complex (with S138A), mutated proteins and chimeric proteases with the NS2B cofactor from Langat virus and Dengue virus type 3 replacing the Alkhurma virus sequence. PCR products cloned into pET-DEST42 vector

Loehr, K.; Knox, J.E.; Phong, W.Y.; Ma, N.L.; Yin, Z.; Sampath, A.; Patel, S.J.; Wang, W.L.; Chan, W.L.; Rao, K.R.; Wang, G.; Vasudevan, S.G.; Keller, T.H.; Lim, S.P. Yellow fever virus NS3 protease: peptide-inhibition studies (2007), J. Gen. Virol., 88, 2223-2227.
Organisms: Yellow fever virus
Substrates and products: Boc-Gly-Arg-Arg-7-amido-4-methylcoumarin + H2O -> ?; Bz-Nle-Lys-Arg-Arg-7-amido-4-methylcoumarin + H2O -> ? (10fold higher affinity for the tetrapeptide than for the tripeptide Boc-Gly-Arg-Arg-7-amido-4-methylcoumarin, and processes it with 34fold greater efficiency)
Cofactors: NS2B protein
Inhibitors (-): Aprotinin; Bz-Ala-Lys-Arg-Arg; Bz-Arg-Arg; Bz-Lys-Arg-Arg; Bz-Nle-Ala-Arg-Arg; Bz-Nle-Lys-Ala-Arg; Bz-Nle-Lys-Arg-Ala; Bz-Nle-Lys-Arg-Arg; Bz-Nle-Lys-Arg-Lys; Bz-Nle-Lys-Arg-Phe; Bz-Nle-Lys-Lys-Arg; Bz-Nle-Lys-Lys-Arg-B(OH)2; Bz-Nle-Lys-Phe-Arg; Bz-Nle-Phe-Arg-Arg; Bz-Phe-Lys-Arg-Arg; inhibitor potency is driven predominantely by interactions with amino acid residues in the S1 and S2 pockets, as substitutions in the P1 and P2 sites have the greates impact on inhibitor potency. P1 and P2 positions are most important for inhibitor binding, whilst the P3 and P4 positions have much less effect
Ki: 0.00001761 mM for Aprotinin; 0.00005 mM for Bz-Nle-Lys-Lys-Arg-B(OH)2; 0.00025 mM for Bz-Phe-Lys-Arg-Arg; 0.0004 mM for Bz-Nle-Lys-Arg-Arg; 0.0004 mM for Bz-Lys-Arg-Arg; 0.00075 mM for Bz-Ala-Lys-Arg-Arg; 0.00085 mM for Bz-Arg-Arg; 0.0009 mM for Bz-Nle-Ala-Arg-Arg; 0.0012 mM for Bz-Nle-Lys-Lys-Arg; 0.0015 mM for Bz-Nle-Phe-Arg-Arg; 0.0112 mM for Bz-Nle-Lys-Arg-Lys; 0.0156 mM for Bz-Nle-Lys-Phe-Arg; 0.03315 mM for Bz-Nle-Lys-Arg-Ala; 0.062 mM for Bz-Nle-Lys-Arg-Phe; 0.125 mM for Bz-Nle-Lys-Ala-Arg
KM: 0.0146 mM for Bz-Nle-Lys-Arg-Arg-7-amido-4-methylcoumarin; 0.1422 mM for Boc-Gly-Arg-Arg-7-amido-4-methylcoumarin
kcat: 0.034 s-1 for Boc-Gly-Arg-Arg-7-amido-4-methylcoumarin; 0.111 s-1 for Bz-Nle-Lys-Arg-Arg-7-amido-4-methylcoumarin
Variants: S138A (is inactive towards Bz-Nle-Lys-Arg-Arg-7-amino-4-methylcoumarin)
pH optimum: 8.5
Cloning: single-chain complex of NS2B/NS3 protease (CF40-gly-NS3pro190) expressed as an N-terminally His-tagged fusion protein in Escherichia coli
Purification: on Ni2+ affinity column
Application: drug development (characteristics of Yellow fever virus protease are very similar to those reported for dengue and West Nile virus proteases, and suggest that pan-flavivirus NS3 protease drugs may be developed for flaviviral diseases)

Radichev, I.; Shiryaev, S.A.; Aleshin, A.E.; Ratnikov, B.I.; Smith, J.W.; Liddington, R.C.; Strongin, A.Y. Structure-based mutagenesis identifies important novel determinants of the NS2B cofactor of the West Nile virus two-component NS2B-NS3 proteinase (2008), J. Gen. Virol., 89, 636-641.
Organisms: West Nile virus, West Nile virus NY99
Substrates and products: butyloxycarbonyl-Arg-Val-Arg-Arg-7-amido-4-methylcoumarin + H2O -> butyloxycarbonyl-Arg-Val-Arg-Arg + 7-amino-4-methylcoumarin [West Nile virus, West Nile virus NY99]; myelin basic protein + H2O -> ? [West Nile virus, West Nile virus NY99]; pyroglutamic acid-Arg-Thr-Lys-Arg-7-amido-4-methylcoumarin + H2O -> pyroglutamic acid-Arg-Thr-Lys-Arg + 7-amino-4-methylcoumarin [West Nile virus, West Nile virus NY99]
Cofactors: NS2B protein (the G(22) residue and the negatively charged patch D(32)DD(34) of NS2B are part of an important configuration required for NS2B-NS3pro activity) [West Nile virus]
Inhibitors (-): Aprotinin [West Nile virus]
KM: 0.004 mM for pyroglutamic acid-Arg-Thr-Lys-Arg-7-amido-4-methylcoumarin (mutant G22S) [West Nile virus]; 0.004 mM for butyloxycarbonyl-Arg-Val-Arg-Arg-7-amido-4-methylcoumarin (mutant G22S) [West Nile virus]; 0.03 mM for pyroglutamic acid-Arg-Thr-Lys-Arg-7-amido-4-methylcoumarin (wild-type) [West Nile virus]; 0.03 mM for butyloxycarbonyl-Arg-Val-Arg-Arg-7-amido-4-methylcoumarin (wild-type) [West Nile virus]
Variants: D42G (has no dramatic effect on either the catalytic activity (50% of wild-type) or self-proteolysis of NS2B-NS3pro. Aprotinin efficiently inhibits proteolytic activity) [West Nile virus]; G22S (resistant to autoproteolysis at the flexible linker region, retains 3% residual activity) [West Nile virus]; K48A (resistant to autoproteolysis at the flexible linker region. Aprotinin efficiently inhibits proteolytic activity) [West Nile virus]; D(32)DD(34) substitution for AAA inactivates NS2B-NS3pro, retains 1% residual activity [West Nile virus]
Cloning: NS2B-NS3pro construct cloned into the pET101/D-TOPO vector C-terminally tagged with the His x 6 tag and expressed in Escherichia coli BL21(DE3) Codon Plus cells [West Nile virus]
Purification: NS2B-NS3pro construct purified by Co2+-chelating Sepharose Fast Flow chromatography [West Nile virus]
Application: drug development (useful for the development of specific allosteric inhibitors designed to interfere with the productive interactions of NS2B with NS3pro) [West Nile virus]

Tedbury, P.R.; Harris, M. Characterisation of the role of zinc in the hepatitis C virus NS2/3 auto-cleavage and NS3 protease activities (2007), J. Mol. Biol., 366, 1652-1660.
Organisms: Hepacivirus C
Substrates and products: NS2/3 auto-cleavage and NS3 protease activity
Metals and ions: Zn2+ (auto-cleavage and NS3 protease activity are zinc-dependent. NS2/3 auto-cleavage activity is more sensitive to zinc chelation by 1,10-phenanthroline than the NS3 protease activity)
Activators (+): auto-cleavage and NS3 protease activity show an absolute requirement for cysteine residues 1123, 1125 and 1171 within NS3, whereas cysteine 922 (within NS2) is only required for NS2/3 auto-cleavage activity and histidine 1175 is only required for NS3 activity. Complete NS3 protease domain (including the C-terminal alpha-helix) is required for NS2/3 auto-cleavage, whereas activity of the NS3 protease is not essential
Inhibitors (-): 1,10-phenanthroline (zinc-selective chelator, inhibits NS2/3 auto-cleavage and NS3 protease activity); EDTA (zinc-selective chelator, inhibits NS2/3 auto-cleavage and NS3 protease activity); EGTA or inhibitors of bacterial and mammalian metalloendopeptidases, aminopeptidase, angiotensin converting enzyme, and metalloprotease-disintegrins have no effect on NS2/3 auto-cleavage and NS3 protease activity. No inhibitory effect of the NS4A peptide on NS2/3 auto-cleavage. NS4A does not significantly affect the sensitivity of NS2/3 autocleavage to zinc chelation, but has a marked effect on NS3 protease activity, rendering this activity approximately 3fold more resistant to zinc chelation
IC50: 0.89 mM for 1,10-phenanthroline (inhibition of NS2/3 auto-cleavage); 5.9 mM for 1,10-phenanthroline (inhibition of NS3 protease activity)
Variants: C1123A (results in dramatic reductions in both auto-cleavage of the NS2/3 precursor and NS3 protease activities to levels that are close to the background of the assay); C1125A (results in dramatic reductions in both auto-cleavage of the NS2/3 precursor and NS3 protease activities to levels that are close to the background of the assay); C1171A (results in dramatic reductions in both auto-cleavage of the NS2/3 precursor and NS3 protease activities to levels that are close to the background of the assay); C1185A (has no effect on either auto-cleavage of the NS2/3 precursor and NS3 protease activities); C922A (reduces NS2/3 auto-cleavage, but has no significant effect on NS3 protease activity); H1175A (reduces NS3 protease activity. Auto-cleavage activity is indistinguishable from wild-type); H952A (totally abolishes auto-cleavage of the NS2/3 precursor, whereas NS3 protease activity is not abolished); L1026P/A1027P (totally abolishes auto-cleavage of the NS2/3 precursor, whereas NS3 protease activity is not abolished); S1165A (completely abrogates NS3 protease activity, but has no effect on NS2/3 auto-cleavage)
Molecular weight: 30000 Da (truncated form resulting from a proteolytic cleavage near the C-terminus of the protein, immunoprecipitation); 35000 Da (full-length NS3/NS2, immunoprecipitation)
Purification: purified from insoluble inclusion bodies by solubilization in 6 M guanidine hydrochloride and metal chelate resin affinity chromatography

Shiryaev, S.A.; Ratnikov, B.I.; Aleshin, A.E.; Kozlov, I.A.; Nelson, N.A.; Lebl, M.; Smith, J.W.; Liddington, R.C.; Strongin, A.Y. Switching the substrate specificity of the two-component NS2B-NS3 flavivirus proteinase by structure-based mutagenesis (2007), J. Virol., 81, 4501-4509.
Organisms: Dengue virus, West Nile virus
Substrates and products: AQRRGRIG + H2O -> AQRR + GRIG (three individual batches of the peptide results in AQRR2GRIG 3%, 2%, and 0% cleavages) [West Nile virus]; AQRRGRIG + H2O -> ? (three individual batches of the peptide results in 45%, 37%, and 36% cleavages) [Dengue virus]; GLKRFGAK + H2O -> GLKR + FGAK [Dengue virus]; GLKRGSAK + H2O -> GLKR + GSAK (cleaved with 82% efficiency) [Dengue virus]; GLKRGSAK + H2O -> GLKR + GSAK (cleaved with 9% efficiency) [West Nile virus]; GLKRTGAK + H2O -> GLKR + TGAK (cleaved with 2% efficiency) [West Nile virus]; GLKRTGAK + H2O -> GLKR + TGAK (cleaved with 77% efficiency) [Dengue virus]; KKQRAGVL + H2O -> ? (cleaved with 11% efficiency) [Dengue virus]; LYKRYGGF + H2O -> ? (cleaved with 48% efficiency) [Dengue virus]; MLKRGMPR + H2O -> ? (cleaved with 49% efficiency) [Dengue virus]; peptides with a similar sequence, including GIKRGETD, LQKRGIVE, LSKRQHPG, LVTAGHGQ, and MLKKGMTT, are completely resistant to proteolysis [Dengue virus]; peptides with a similar sequence, including GIKRGETD, LQKRGIVE, LSKRQHPG, LVTAGHGQ, and MLKKGMTT, are completely resistant to proteolysis. Peptides GLKRFGAK, KKQRAGVL, LYKRYGGF, MLKRGMPR, and NQKRYGGF are also not cleaved [West Nile virus]; NQKRYGGF + H2O -> ? (cleaved with 7% efficiency) [Dengue virus]; NRKR + GGPA + H2O -> NRKRGGPA (two individual batches of the peptide results in 78 and 77% cleavages) [West Nile virus]; pyroglutamic acid-Arg-Thr-Lys-Arg-7-amido-4-methylcoumarin + H2O -> ? (efficiently cleaved) [West Nile virus]; QRRRGGTA + H2O -> QRRR + GGTA (two individual batches of the peptide results in 58% cleavage) [West Nile virus]
Inhibitors (-): Aprotinin [West Nile virus]
Variants: P131K/T132P (decrease in kcat, which is partially compensated by an improvement in the substrate binding. Shift of the cleavage preferences toward that of the Dengue virus proteinase) [West Nile virus]; R76L (kinetic parameters are similar to those of the wild-type. Shift of the cleavage preferences toward that of the Dengue virus proteinase) [West Nile virus]; T52V (exhibits a significant loss of kcat, which is compensated by an improvement in substrate binding. Does not cause any significant differences in the cleavage subsite specificity. Cleavage preferences of the T52V mutant construct are similar to those of the original West Nile virus proteinase) [West Nile virus]
Cloning: wild-type Dengue virus and West Nile virus NS2B-NS3pro, together with West Nile virus/Dengue virus chimeras expressed with C-terminal His tags in Escherichia coli BL21(DE3) Codon Plus cells [Dengue virus, West Nile virus]
Purification: NS2B-NS3pro constructs purified by Co2+ affinity chromatography [Dengue virus, West Nile virus]
Application: drug development (switched cleavage preferences of West Nile virus NS2B-NS3(pro)teinase may provide valuable data for the design of optimized substrates and substrate-based selective inhibitors of flaviviral proteinases) [West Nile virus]

Luo, D.; Xu, T.; Hunke, C.; Grueber, G.; Vasudevan, S.G.; Lescar, J. Crystal structure of the NS3 protease-helicase from dengue virus (2008), J. Virol., 82, 173-183.
Organisms: Dengue virus type 4
Substrates and products: ADP ATOO-647N + H2O -> ? (affinity of complete NS3 molecule fused to 18 residues of the NS2B cofactor is 10fold higher than that of NS3 helicase); ATP ATOO-647N + H2O -> ? (affinity of complete NS3 molecule fused to 18 residues of the NS2B cofactor is 10fold higher than that of NS3 helicase)
Cofactors: NS2B protein
Metals and ions: Mg2+
Subunits: monomer (1 * 74000, SAXS experiments with the complete NS3 molecule fused to 18 residues of the NS2B cofactor)
Molecular weight: 74000 Da (1 * 74000, SAXS experiments with the complete NS3 molecule fused to 18 residues of the NS2B cofactor)
Crystal structure: complete NS3 molecule fused to 18 residues of the NS2B cofactor, by hanging-drop vapor diffusion method, at 3.15 A resolution. Protease domain sits beneath the ATP binding site, giving the molecule an elongated shape. Domain arrangement in the crystal structure fits into an envelope, suggesting a stable molecular conformation. A basic patch located at the surface of the protease domain increases the affinity for nucleotides and may also participate in RNA binding, explaining the higher unwinding activity of the full-length enzyme compared to that of the isolated helicase domain
Cloning: complete NS3 molecule fused to 18 residues of the NS2B cofactor or NS3 helicase (residues 177 to 618) cloned into pET32b vector and expressed in Escherichia coli BL21-CodonPlus
Purification: complete NS3 molecule fused to 18 residues of the NS2B cofactor or NS3 helicase (residues 177 to 618) purified by gel filtration

Lorenz, I.C.; Marcotrigiano, J.; Dentzer, T.G.; Rice, C.M. Structure of the catalytic domain of the hepatitis C virus NS2-3 protease (2006), Nature, 442, 831-835.
Organisms: Hepacivirus C
Variants: C184A (mutation in the NS2 active site, is defective in NS2-3 processing. When Hepatitis C virus polyproteins with NS2 containing a C184A mutation are co-expressed, NS2 and NS3 cleavage products are detected); H143A (mutation in the NS2 active site, is defective in NS2-3 processing. When Hepatitis C virus polyproteins with NS2 containing a H143A mutation are co-expressed, NS2 and NS3 cleavage products are detected); H143A/C184A (mixing wild-type Flag-NS2-3 with double-mutant HA-NS2-3(H143A/C184A) or vice versa yields only cleaved wild-type NS2, whereas the double-mutant polypeptide remains unprocessed because neither of the composite active sites is functional, when a wild-type and a double-mutant NS2-3 dimerize)
Subunits: dimer (crystallography)
Crystal structure: by hanging-drop vapour diffusion at 4°C, at 2.3 A resolution. Crystal structure of the catalytic domain of NS2-3 protease, using native and selenomethionine-containing protein yields two crystal forms with the same space group P21. Dimeric cysteine protease with two composite active sites. For each active site, the catalytic histidine and glutamate residues are contributed by one monomer, and the nucleophilic cysteine by the other. Carboxy-terminal residues remain coordinated in the two active sites, predicting an inactive post-cleavage form
Cloning: NS2pro (NS2 residues 94-217), a truncated form of NS2 shown to be proteolytically active in the context of an NS2-3 precursor that includes the NS3 protease domain, expressed in Escherichia coli. NS2 containing wild-type or mutant active site residues expressed in mammalian cells in the context of a full-length viral polyprotein or as NS2-3 precursor with an N-terminal Flag or HA tag
Purification: by immobilized-metal affinity chromatography, ion exchange chromatography and gel filtration
Application: drug development (proteolysis through formation of a composite active site in NS2-3 protease occurs in the context of the viral polyprotein expressed in mammalian cells. This offers new opportunities for antiviral drug design)

Shiryaev, S.A.; Aleshin, A.E.; Ratnikov, B.I.; Smith, J.W.; Liddington, R.C.; Strongin, A.Y. Expression and purification of a two-component flaviviral proteinase resistant to autocleavage at the NS2B-NS3 junction region (2007), Protein Expr. Purif., 52, 334-339.
Organisms: West Nile virus
Substrates and products: during purification, incomplete autolytic conversion of the 36 kDa NS2B-NS3pro construct into the individual 30 kDa NS3pro and the NS2B sequence (5-6 kDa). Undergoes self-cleavage during expression and purification at the K48G-G site of the glycine linker; pyroglutamic acid-Arg-Thr-Lys-Arg-7-amido-4-methylcoumarin + H2O -> ?
Inhibitors (-): Aprotinin (completely inhibits autolysis of the NS2B-NS3pro construct); decanoyl-Arg-Val-Lys-Arg-chloromethylketone (completely inhibits autolysis of the NS2B-NS3pro construct); nona-D-Arg-amide (completely inhibits autolysis of the NS2B-NS3pro construct)
Ki: 0.000006 mM for nona-D-Arg-amide; 0.000025 mM for Aprotinin; 0.0004 mM for decanoyl-Arg-Val-Lys-Arg-chloromethylketone
Variants: K48A (is a single-chain protein and fully resistant to autolysis at the linker region, exhibits high stability and functional activity, cleaves pyroglutamic acid-Arg-Thr-Lys-Arg-7-amino-4-methylcoumarin)
Cloning: NS2B-NS3pro wild-type and K48A constructs cloned into pET101 vector and expressed in Escherichia coli BL21 (DE3) Codon Plus cells
Purification: NS2B-NS3pro wild-type and K48A constructs purified by Co2+ affinity chromatography and gel filtration, to homogeneity
Application: analysis (NS2B-NS3pro K48A mutant construct is well suited for follow-up purification and structural and drug design studies)

Enzyme: EC 3.4.21.91: Flavivirin.
Johnston 2007, Names used: NS2B-NS3 proteinase
Shiryaev 2007a, Names used: NS2B-NS3 protease [West Nile virus, Dengue virus type 2]; NS2B-NS3 serine proteinase [West Nile virus, Dengue virus type 2]
Othman 2007, Names used: NS2B/NS3; NS3 protease
Bera 2007, Names used: NS2B-NS3 protease [Yellow fever virus, West Nile virus, Japanese encephalitis virus, Dengue virus type 2, Dengue virus type 4]
Pastorino 2006, Names used: NS2B-NS3 protease
Loehr 2007, Names used: NS2B-NS3 proteinase; NS3 protease
Radichev 2008, Protein: P06935 [West Nile virus, West Nile virus NY99]
Radichev 2008, Names used: NS2B-NS3 proteinase [West Nile virus]
Shiryaev 2007b, Names used: NS2B-NS3(pro)teinase [Dengue virus, West Nile virus]
Luo 2008, Names used: nonstructural protein 3; NS3
Lorenz 2006, Names used: NS2-3 protease
Shiryaev 2007c, Names used: NS2BNS3(pro)tease